HOXD12
Type: protein
Organism: Homo sapiens
Identifier: P35452
Protein name: Homeobox protein Hox-D12

Targets:
1. HOXD12 up-regulates the activity of MEIS1 by binding. PMID 9343407
2. HOXD12 down-regulates the activity of MAF by binding. PMID 11036080
3. HOXD12 down-regulates the activity of MAFB by binding. PMID 11036080
4. HOXD12 down-regulates the activity of MAFF by binding. PMID 11036080
5. HOXD12 down-regulates the activity of MAFG by binding. PMID 11036080
6. HOXD12 down-regulates the activity of MAFK by binding. PMID 11036080